Rilpivirine
Homo sapiens, Comparative Toxicogenomics Database, MeSH D000068696

Effects on cell and tissue processes:
- Rilpivirine affects carnitine transmembrane transport, in Placenta, Cell Line, Tumor (PMID 30735677)
- Rilpivirine affects carnitine transmembrane transport, in Placenta, Microvilli, Cell Membrane (PMID 30735677)
- [Rilpivirine affects carnitine transmembrane transport] which results in decreased import of Carnitine, in Placenta, Cell Line, Tumor (PMID 30735677)
- [Rilpivirine affects carnitine transmembrane transport] which results in decreased import of Carnitine, in Placenta, Microvilli, Cell Membrane (PMID 30735677)
